Glycine biosynthesis in Nitrosopumilus maritimus (strain SCM1)

Class: Amino-acid biosynthesis

Sub-pathway: glycine from L-serine
Step 1 of 1: Serine hydroxymethyltransferase, gene glyA (Nmar_1793), UniProt A9A3Y9, EC 2.1.2.-
  Cofactors: pyridoxal 5'-phosphate
  Location: Cytoplasm
  Function: Catalyzes the reversible interconversion of serine and glycine with a modified folate serving as the one-carbon carrier. Also exhibits a pteridine-independent aldolase activity toward beta-hydroxyamino acids, producing glycine and aldehydes, via a retro-aldol mechanism.
  Evidence for the pathway: by sequence model
